Reaction: D-gulopyranose [side 1] = D-gulopyranose [side 2]
Mass and charge balanced. Transport between compartments.
Compounds:
- D-gulopyranose (MNXM1108196; chebi:4191), C6H12O6, charge 0, SMILES OC[C@H]1OC(O)[C@H](O)[C@H](O)[C@H]1O

The same reaction in each source database:
- ModelSEED: D-Gulose [outside] = D-Gulose [inside]

Names: TRANS-RXNAVI-26433.ce.brachyexp.GULOSE_GULOSE

Source identifiers: ModelSEED rxn29470
MetaNetX MNXR178799
